TMEM19: innate immunity interactions
Curated in InnateDB. Organism: Homo sapiens.

- TMEM19 interacts with ELAVL1 (physical association; TMEM19 rna). anti bait coimmunoprecipitation, epithelial cell, cervical cancer cell line, PMID 19322201